EC 1.1.1.52: 3alpha-hydroxycholanate dehydrogenase (NAD(+))

Reaction catalysed:
- lithocholate + NAD(+) = 3-oxo-5beta-cholan-24-oate + NADH + H(+)
Comments:
- Also acts on other 3alpha-hydroxysteroids with an acidic side-chain. cf. EC 1.1.1.392.
Class: Oxidoreductases (EC 1.-.-.-) > Acting on the CH-OH group of donors (EC 1.1.-.-) > With NAD(+) or NADP(+) as acceptor (EC 1.1.1.-)
Rhea reactions: lithocholate + NAD(+) = 3-oxo-5beta-cholan-24-oate + NADH + H(+) (RHEA:19585)

Swiss-Prot proteins (1 in 1 organisms):
- Eggerthella lenta (strain ATCC 25559 / DSM 2243 / CCUG 17323 / JCM 9979 / KCTC 3265 / NCTC 11813 / VPI 0255 / 1899 B) (Eubacterium lentum): Elen_0690 (C8WMP0)
